Reaction: O2 + N-Methyl-meta-tyrosine <-> H2O + Formaldehyde + meta-Tyrosine (SABIO-RK)

Aspergillus fumigatus: With oxygen as acceptor (EC 1.5.3), fsqB (Q4WD43). Source: Oxidative cyclization of N-methyl-dopa by a fungal flavoenzyme of the amine oxidase family (PMID 30194285).
  - O2 + N-Methyl-meta-tyrosine => Formaldehyde + H2O + meta-Tyrosine; cofactor FAD; recombinant; 25 °C; concentration(unknown compound) 1e-05 M, kcat/Km(N-Methyl-meta-tyrosine) 2180 ± 40 M^-1 s^-1, kcat 3.5 ± 0.1 s^-1, Km(N-Methyl-meta-tyrosine) 0.0016 ± 0.0002 M, concentration(N-Methyl-meta-tyrosine) 0 to 0.005 M